Gene set: BREAKFIELD_ADJUSTED_XXX-MIR172CX1
Species: Arabidopsis thaliana
Database: PlantGSEA
Description: Predicted and Adjusted targets of ath-miR172c-star according to Breakfield et al., Genome Research 2011.
Collection: other

Genes (16):
ABCG9, ADR1, ADR1-L1, AT2G37840, AT3G28925, AT4G23880, AT4G24830, AT5G16730, AT5G62030, ELF7, MIR172a, MIR172b, MIR172c, MIR172d, MIR172e, RABA1i
